enabled by prokr1b Drer
GO-CAM causal activity model. Organism: Danio rerio.

Activities:
1. activity of prokr1b [mutant phenotype: PMID 32376893]
   part of: neuron projection development [PMID 32376893]

Gene products: prokr1b